Relations of Homo sapiens MZT2A in Comparative Toxicogenomics Database, through Pathway Commons

MZT2A is affected by FR900359 [PMID 37730182]; bisphenol A [PMID 30903817]; cadmium atom [PMID 24376830]; doxorubicin [PMID 29803840]; isobutanol [PMID 29432896]; paracetamol [PMID 22230336]; silicon dioxide [PMID 25895662]; valproic acid [PMID 23179753, 28001369, 29154799].